SESN2 (Homo sapiens): relations recorded in Comparative Toxicogenomics Database
This database curates links between chemicals and genes. Its gene-to-gene pairs are inferred by rule, often only because both genes are linked to the same chemical, so the cited papers may not show a direct effect.

SESN2 controls expression of ATG5 [PMID 34405320]; BECN1 [PMID 34405320]; CDKN1A [PMID 34405320]; CDKN2A [PMID 34405320]; DDIT3 [PMID 32407927]; H2AX [PMID 34405320]; HMGA1 [PMID 34405320]; HMOX1 [PMID 31054940]; MAP1LC3B [PMID 34405320]; NFE2L2 [PMID 31054940]; NQO1 [PMID 31054940]; SQSTM1 [PMID 34405320]; SREBF1 [PMID 23651738].
SESN2 has its expression controlled by JUN [PMID 25637945]; NFE2L2 [PMID 24211276, 25637945, 31054940, 31323261]; NOG [PMID 27188386]; NR4A1; PARP1 [PMID 25533949]; PIK3CA [PMID 20453058]; RELA [PMID 25637945]; TP53 [PMID 15016801].
SESN2 has its state changed by ABCC1 [PMID 12018890, 23052202, 29662624]; AQP7 [PMID 11972053, 32406909]; AQP9 [PMID 11972053, 15336539, 16968895, 19100828, 19341753, 23563754 and 3 more]; AS3MT [PMID 28537708, 32406909]; CSF3 [PMID 22940758, 29662624]; CTSL [PMID 23968587, 32406909]; GSTO1 [PMID 16930657, 32406909]; PNP [PMID 12928150, 19248796, 32406909]; SLC2A1 [PMID 17064664, 29662624]; SLCO1B1 [PMID 16479312, 32406909].
SESN2 is affected by (-)-demecolcine [PMID 23649840]; (S)-naringenin [PMID 36235125]; 1,1,1-Trichloro-2-(o-chlorophenyl)-2-(p-chlorophenyl)ethane [PMID 18204070]; 17beta-estradiol [PMID 19167446, 20106945, 32145629]; 2,2',4,4'-Tetrabromodiphenyl ether [PMID 19095052]; 5-fluorouracil [PMID 22525470]; AM-251 [PMID 16500647]; Aflatoxin B2 alpha [PMID 30157460]; Arsenic Trioxide [PMID 24356939, 29662624]; Copper [PMID 20971185, 30911355]; Delta(9)-tetrahydrocannabinol [PMID 26504004]; Didecyldimethylammonium [PMID 32763356]; L-ascorbic acid [PMID 20530418]; Licochalcone B [PMID 33647349]; N(alpha)-methyl-L-tryptophan [PMID 31054353]; N-acetyl-L-cysteine [PMID 24535669, 29662624, 31054940, 31323261]; N-methyl-4-phenylpyridinium [PMID 24810058, 28801915]; Nutlin-3 [PMID 20530418]; Polystyrenes [PMID 25102311]; Resveratrol [PMID 19167446, 23651738, 25533949]; S-(1,2-dichlorovinyl)-L-cysteine [PMID 33725128]; S-butyl-DL-homocysteine (S,R)-sulfoximine [PMID 31323261]; SB 203580 [PMID 24535669]; Silver [PMID 26014281, 28959546]; Vincristine [PMID 23649840].
SESN2 is affected by Zinc deficiency [PMID 18593933]; acrylamide [PMID 32763439]; actinomycin D [PMID 31323261]; aflatoxin B1 [PMID 19770486, 20106945, 21632981, 21641981, 22100608, 30157460]; amiodarone [PMID 19774075]; antimycin A [PMID 33512557]; antineoplastic agent [PMID 31054940]; arsenite(3-) [PMID 32406909]; azathioprine [PMID 22623647]; benzene [PMID 20359517, 21843810]; benzene-1,2,4-triol [PMID 24530881]; benzo[a]pyrene [PMID 19770486, 20064835, 20106945, 21569818, 21632981, 21873647 and 5 more]; bisphenol A [PMID 21786754, 25181051, 29275510, 30816183, 30903817, 31601247 and 3 more]; butanal [PMID 26079696]; butylated hydroxyanisole [PMID 31323261]; cadmium atom [PMID 24284285]; cannabidiol [PMID 26504004, 33244087, 36519830]; carbamazepine [PMID 25979313]; chelator [PMID 30911355]; cisplatin [PMID 21532991, 27594783]; copper(II) sulfate [PMID 19549813]; coumestrol [PMID 19167446]; cyclophosphamide [PMID 24356939]; cyclosporin A [PMID 20106945, 21632981, 25064622, 25224403, 25562108, 27989131]; deguelin [PMID 33512557].
SESN2 is affected by desferrioxamine B [PMID 31323261]; dibenziodolium [PMID 31323261]; dichloromethane [PMID 20359517]; dimethylarsinous acid [PMID 23487506]; disodium selenite [PMID 24383545]; dorsomorphin [PMID 27188386]; doxorubicin [PMID 29803840]; erastin [PMID 31323261]; ethanol [PMID 23378141, 34405320]; ethyl methanesulfonate [PMID 23649840]; ethylbenzene [PMID 20359517]; fenpyroximate [PMID 33512557]; ferrostatin-1 [PMID 31323261]; folic acid [PMID 23378141, 24657277]; formaldehyde [PMID 17938736, 23649840, 27664576]; fulvestrant [PMID 31601247]; genistein [PMID 26865667, 32186404]; glutathione [PMID 26035713]; hemin [PMID 31054940]; hexachlorocyclohexane [PMID 24356939]; hydrogen peroxide [PMID 29274434]; hydroquinone [PMID 23416264, 31256213]; irinotecan [PMID 15956246]; iron dichloride [PMID 35984750]; leflunomide [PMID 28988120].
SESN2 is affected by lipopolysaccharide; luteolin [PMID 32407927]; mercury dibromide [PMID 27188386]; methotrexate [PMID 24657277]; methyl methanesulfonate [PMID 23649840]; methylarsonous acid [PMID 23487506, 24625837]; methylmercury chloride [PMID 23179753, 28001369]; mono(2-ethylhexyl) phthalate [PMID 36695872]; motexafin gadolinium [PMID 16357179, 20530418]; naphthoquinone [PMID 23811387]; o-xylene [PMID 20359517]; ochratoxin A [PMID 24356939]; ozone [PMID 35430440]; p-chloromercuribenzoic acid [PMID 26272509, 27188386]; paracetamol [PMID 21420995, 22230336, 29067470, 33387578]; perfluorononanoic acid [PMID 32588087]; phenobarbital [PMID 19159669]; phenylmercury acetate [PMID 26272509, 27188386]; picoxystrobin [PMID 33512557]; progesterone [PMID 18037150]; propanal [PMID 26079696]; pterostilbene [PMID 34405320]; pyrimidifen [PMID 33512557]; quercetin [PMID 21632981, 24535669]; rotenone [PMID 28374803, 29955902].
SESN2 is affected by saponin [PMID 29274434]; silicon dioxide [PMID 25895662]; sirolimus [PMID 25307878]; sorafenib [PMID 31323261]; sunitinib [PMID 31533062]; thapsigargin [PMID 22378314]; thifluzamide [PMID 33512557]; toluene [PMID 20359517]; trichloroethene [PMID 20359517, 33387578]; trichostatin A [PMID 28542535]; tris(2-butoxyethyl) phosphate [PMID 29024780]; troglitazone [PMID 19140230]; tunicamycin [PMID 22378314, 29453283, 32407927, 33545341]; urethane [PMID 28818685]; valproic acid [PMID 15901671, 23179753, 29154799]; zinc acetate [PMID 16357179, 20530418]; zinc sulfate [PMID 18951928].
SESN2 is in a complex with AGO2; G3BP1.